Rragc (MGI:MGI:1858751)
GO-CAM causal activity model. Organism: Mus musculus.

Annotated activities:
- Rragc has GTPase activity [sequence similarity: PMID 10660099]